A biochemical reaction

## Equation
Decanoyl-[acp] + Malonyl-[acyl-carrier protein] <=> 3-Oxododecanoyl-[acp] + CO2 + Acyl-carrier protein

## Compounds
- CO2 (C00011, CO2)
- Acyl-carrier protein (C00229, HSR)
- Malonyl-[acyl-carrier protein] (C01209, C3H3O3SR)
- Decanoyl-[acp] (C05755, C10H19OSR)
- 3-Oxododecanoyl-[acp] (C05756, C12H21O2SR)

## Substrate-product pairs
- Acyl-carrier protein / Decanoyl-[acp] (RC00039)
- Decanoyl-[acp] / 3-Oxododecanoyl-[acp] (RC02728)
- Malonyl-[acyl-carrier protein] / 3-Oxododecanoyl-[acp] (RC02888)

## Pathways
- Fatty acid biosynthesis (map00061)
- Metabolic pathways (map01100)
- Fatty acid metabolism (map01212)

## Modules
- Fatty acid biosynthesis, elongation (M00083)

Name of this reaction: decanoyl-[acyl-carrier protein]:malonyl-[acyl-carrier-protein] C-acyltransferase (decarboxylating)
KEGG reaction R04963

## Enzymes
- beta-ketoacyl-[acyl-carrier-protein] synthase II (EC 2.3.1.179)
- beta-ketoacyl-[acyl-carrier-protein] synthase I (EC 2.3.1.41)
- fatty-acid synthase system (EC 2.3.1.85)
- fatty-acyl-CoA synthase system (EC 2.3.1.86)
- (EC 2.3.1.-)

## Orthologs
- 3-oxoacyl-[acyl-carrier-protein] synthase I (fabB, K00647): E. coli fabB
- fatty acid synthase, animal type (FASN, K00665): human FASN
- fatty acid synthase subunit alpha, fungi type (FAS2, K00667): budding yeast FAS2
- 3-oxoacyl-[acyl-carrier-protein] synthase II (fabF, OXSM, K09458): human OXSM; budding yeast CEM1; Arabidopsis FAB1, AT2G04540, KASI; E. coli fabF
- fatty acid synthase, bacteria type (fas, K11533)

## Cross-references
- RHEA: 41871
